Reaction: caffeoyl-CoA:cyanidin-3-O-glucoside 6''-O-acyltransferase
KEGG reaction R07928

Equation
Cyanidin 3-O-glucoside + Caffeoyl-CoA <=> Cyanidin 3-(6-p-caffeoyl)glucoside + CoA

Compounds
CoA (C00010, C21H36N7O16P3S)
Caffeoyl-CoA (C00323, C30H42N7O19P3S)
Cyanidin 3-O-glucoside (C08604, C21H21O11)
Cyanidin 3-(6-p-caffeoyl)glucoside (C16369, C30H27O14)

Substrate-product pairs
CoA / Caffeoyl-CoA (RC00004)
Cyanidin 3-O-glucoside / Cyanidin 3-(6-p-caffeoyl)glucoside (RC00041)

Pathways
Anthocyanin biosynthesis (map00942)

Enzymes
anthocyanidin 3-O-glucoside 6''-O-acyltransferase (EC 2.3.1.215)

Orthologs
anthocyanidin 3-O-glucoside 6''-O-acyltransferase (K21383)
